Curated chemical-gene interactions, Comparative Toxicogenomics Database
Organism: Homo sapiens

Interactions in context:
- the compound binds to and results in increased activity of CNR1 protein (PMID 27547266, 30319418)
- the compound inhibits the reaction [3-(2-hydroxy-4-(1,1-dimethylheptyl)phenyl)-4-(3-hydroxypropyl)cyclohexanol binds to CNR1 protein] (PMID 30319418)
- the compound metabolite binds to and results in increased activity of CNR1 protein (PMID 30319418)
- the compound metabolite inhibits the reaction [3-(2-hydroxy-4-(1,1-dimethylheptyl)phenyl)-4-(3-hydroxypropyl)cyclohexanol binds to CNR1 protein] (PMID 30319418)
- the compound binds to and results in increased activity of CNR2 protein (PMID 27547266)

Effects on cell and tissue processes:
- [the compound binds to and results in increased activity of CNR1 protein] which results in decreased adenylate cyclase activity, in HEK293 Cells (PMID 30319418)
- the compound inhibits the reaction [[3-(2-hydroxy-4-(1,1-dimethylheptyl)phenyl)-4-(3-hydroxypropyl)cyclohexanol binds to and results in increased activity of CNR1 protein] which results in decreased adenylate cyclase activity], in HEK293 Cells (PMID 30319418)
- [the compound metabolite binds to and results in increased activity of CNR1 protein] which results in decreased adenylate cyclase activity, in HEK293 Cells (PMID 30319418)

Compound: N-(1-amino-3-methyl-1-oxobutan-2-yl)-1-pentyl-1H-indazole-3-carboxamide (MeSH C000599671)
